MYO19: pathway-derived functional interactions
Reactome functional interaction network. Organism: Homo sapiens.

- MYO19 is functionally linked, without direction, to [same complex, shared input] RHOT1, RHOT2.